Reaction: N-terminal L-seryl-L-prolyl-L-lysyl-[protein] (MNXM1090733) + S-adenosyl-L-methionine (MNXM1363767) = N-terminal N-methyl-L-seryl-L-prolyl-L-lysyl-[protein] (MNXM1090734) + S-adenosyl-L-homocysteine (MNXM1102167)
Not balanced or not checked.

The same reaction in each source database:
- Rhea: N-terminal L-seryl-L-prolyl-L-lysyl-[protein] + S-adenosyl-L-methionine = N-terminal N-methyl-L-seryl-L-prolyl-L-lysyl-[protein] + S-adenosyl-L-homocysteine + H(+)

Names: protein N-terminal monomethyltransferase
EC numbers: 2.1.1.299 (protein N-terminal monomethyltransferase)
Source identifiers: Rhea 54104
MetaNetX MNXR170211
